A biochemical reaction

Equation
Phenethylamine + H2O + Acceptor <=> Phenylacetaldehyde + Ammonia + Reduced acceptor

Compounds
H2O (C00001, H2O)
Ammonia (C00014, NH3)
Acceptor (C00028)
Reduced acceptor (C00030)
Phenylacetaldehyde (C00601, C8H8O)
Phenethylamine (C05332, C8H11N)

Pathways
Phenylalanine metabolism (map00360)
Metabolic pathways (map01100)

The reaction described above: phenethylamine:(acceptor) oxidoreductase (deaminating)
KEGG reaction R02612

Enzymes
1.4.99.5 glycine dehydrogenase (cyanide-forming) (EC 1.4.9.2)

Orthologs
aralkylamine dehydrogenase light chain (aauA, K13371)
aralkylamine dehydrogenase heavy chain (aauB, K13372)

Comment
Reaction class
RC00062  C00601_C05332

Cross-references
RHEA: 36726
